Causal activity model. Organism: Homo sapiens.

1. nucleosome binding, enabled by SIRT6 [PMID 23892288, PMID 33067423]
   occurs in: chromatin [PMID 33067423]
   part of: chromatin remodeling [PMID 23892288, PMID 33067423]
   directly positively regulates (+) step 3 (SIRT6 histone H3K9 deacetylase activity, NAD-dependent) [PMID 23892288, PMID 33067423]

2. chromatin DNA binding, enabled by SIRT6 [PMID 33067423]
   occurs in: chromatin [PMID 33067423]
   part of: chromatin remodeling [PMID 33067423]
   directly positively regulates (+) step 3 (SIRT6 histone H3K9 deacetylase activity, NAD-dependent) [PMID 33067423]

3. histone H3K9 deacetylase activity, NAD-dependent, enabled by SIRT6 [PMID 23892288]
   occurs in: chromatin [PMID 23892288]
   part of: chromatin remodeling [PMID 23892288]

4. chromatin binding, enabled by SIRT6 [PMID 27043296]
   occurs in: chromatin [PMID 27043296]
   part of: pericentric heterochromatin formation [PMID 27043296]
   directly positively regulates (+) step 5 (SIRT6 histone H3K18 deacetylase activity, NAD-dependent) [PMID 27043296]

5. histone H3K18 deacetylase activity, NAD-dependent, enabled by SIRT6 [PMID 27043296]
   occurs in: chromatin [PMID 27043296]
   part of: pericentric heterochromatin formation (part of negative regulation of cellular senescence) [PMID 27043296]

Gene products: SIRT6

Model: Activation of SIRT6 histone deacetylase activity upon nucleosome and chromatin-binding (Human)